D-ribose degradation in Vibrio campbellii (strain ATCC BAA-1116)

Class: Carbohydrate metabolism

Sub-pathway: D-ribose 5-phosphate from beta-D-ribopyranose
Step 1 of 2: D-ribose pyranase, gene rbsD (VIBHAR_06146), UniProt A7N2S3, EC 5.4.99.62
  beta-D-ribopyranose = beta-D-ribofuranose [RHEA:25432]
  Location: Cytoplasm
  Function: Catalyzes the interconversion of beta-pyran and beta-furan forms of D-ribose.
  Evidence for the pathway: by sequence model
